NUDCD1: pathway-derived functional interactions
Reactome functional interaction network. Organism: Homo sapiens.

NUDCD1 is acted on by [expression control] ETS1.